fluorotelomer alcohols
Mus musculus, Comparative Toxicogenomics Database, MeSH C033729

Fluorotelomer alcohols results in decreased expression of mRNA:
- Cxcl1, Il6, Tnf (PMID 30536526)

Fluorotelomer alcohols affects the expression of mRNA:
- Il1b (PMID 30536526)

Interactions in context:
- fluorotelomer alcohols inhibits the reaction [Mitogens results in increased secretion of IFNG protein] (PMID 30536526)
- fluorotelomer alcohols results in decreased expression of and results in decreased secretion of IL1B protein (PMID 30536526)

Effects on cell and tissue processes:
- fluorotelomer alcohols inhibits the reaction [Mitogens results in increased positive regulation of lymphocyte proliferation], in Lymphocytes, Cells, Cultured (PMID 30536526)
